DNA-directed RNA polymerase I complex
Organism: Caenorhabditis elegans
Complex Portal accession: CPX-8913
Also called: RNAPI complex

Catalyzes the transcription of ribosomal RNA from a DNA template by acting as a nucleotidyl transferase that polymerizes ribonucleotides at the 3' end of an RNA transcript synthesizing precursors of rRNAs

Gene Ontology: RNA polymerase I transcription regulatory region sequence-specific DNA binding (GO:0001163); nucleus (GO:0005634); RNA polymerase I complex (GO:0005736); transcription initiation at RNA polymerase I promoter (GO:0006361); transcription elongation by RNA polymerase I (GO:0006362); termination of RNA polymerase I transcription (GO:0006363); rRNA binding (GO:0019843); nucleolar large rRNA transcription by RNA polymerase I (GO:0042790); DNA-directed RNA polymerase activity (GO:0003899)

Components:
rpoa-1 (UniProt G5ED21)
rpoa-12 (UniProt O17587)
rpac-19 (Probable DNA-directed RNA polymerases I and III subunit RPAC2, UniProt P34476)
rpb-6 (Probable DNA-directed RNA polymerases I, II, and III subunit RPABC2, UniProt Q17684)
rpb-8 (Probable DNA-directed RNA polymerases I, II, and III subunit RPABC3, UniProt Q19826)
rpoa-2 (DNA-directed RNA polymerase I subunit RPA2 homolog, UniProt Q27493)
rpoa-49 (UniProt Q95X83)
rpb-10 (DNA-directed RNA polymerases I, II, and III subunit RPABC5, UniProt Q9GR61)
rpb-5 (DNA-directed RNA polymerases I, II, and III subunit RPABC1, UniProt Q9N5K2)
rpb-12 (UniProt Q9U3I0)
rpac-40 (UniProt Q9UAY9)

EC: 2.7.7.6
Rhea reactions: RHEA:21248
Evidence: biological system reconstruction evidence based on inference from background scientific knowledge used in manual assertion (ECO:0005547)
References: PMID 36941254